MNXR194766: dihydrolipoyl dehydrogenase

Reaction: NADH + Bisnorlipoic acid + H(+) = 4,6-Dimercaptohexanoic acid + NAD(+)
Mass and charge balanced.
Compounds:
- NADH (MNXM10; chebi:57945), C21H27N7O14P2, charge -2, SMILES NC(=O)C1=CN([C@@H]2O[C@H](COP(=O)([O-])OP(=O)([O-])OC[C@H]3O[C@@H](N4C=NC5=C4N=CN=C5N)[C@H](O)[C@@H]3O)[C@@H](O)[C@H]2O)C=CC1
- Bisnorlipoic acid (MNXM1133008; sabiorkM:31424), C6H10O2S2, charge 0, SMILES O=C(O)CCC1CCSS1
- H(+) (MNXM1; mnx:PROTON), H, charge 1, SMILES [H+]
- 4,6-Dimercaptohexanoic acid (MNXM1133009; sabiorkM:31425), C6H12O2S2, charge 0, SMILES O=C(O)CCC(S)CCS
- NAD(+) (MNXM8; chebi:57540), C21H26N7O14P2, charge -1, SMILES NC(=O)C1=CC=C[N+]([C@@H]2O[C@H](COP(=O)([O-])OP(=O)([O-])OC[C@H]3O[C@@H](N4C=NC5=C4N=CN=C5N)[C@H](O)[C@@H]3O)[C@@H](O)[C@H]2O)=C1
EC numbers: 1.8.1.4 (dihydrolipoyl dehydrogenase)

The same reaction in each source database:
- SABIO-RK 15304: NADH + H+ + Bisnorlipoic acid = NAD+ + 4,6-Dimercaptohexanoic acid
